Pathway figure: Gli pathway-targeted Co(iii) Schiff base complexes inhibit migration of basal cell carcinoma cells†
Paper: Gli pathway-targeted Co(iii) Schiff base complexes inhibit migration of basal cell carcinoma cells†. Caroline E. Bond, et al. RSC Adv. 2025 Mar 19;15(11). PMC11920859, F1
Possible Homo sapiens genes, matched automatically to the figure's text: PTCH1, SMO, SUFU

Caption: Overview of the hedgehog signaling pathway in active (left) and inactive (right) states. The two compounds used for comparison are denoted next to the pathway component of inhibition (vismodegib and GANT-61)—the binding of hedgehog, Hh, ligands to PTCH1 results in the release of Gli transcription factors. The overactivation of this pathway underlies BCC oncogenesis and tumor growth
